HYH regulon
Arabidopsis thaliana, ATRM (Arabidopsis Transcriptional Regulatory Map)

Regulator gene: AT3G17609, HY5-homolog

Activated targets (5):
- AT1G12370, phosphate starvation response 1: PMID 20487384
- NIA2 (AT1G37130), nitrate reductase 2: PMID 19540016, 19933203
- ELIP1 (AT3G22840), Chlorophyll A-B binding family protein: PMID 18055587
- PEX11B (AT3G47430), peroxin 11B: PMID 19704562, 18203870
- TT4 (AT5G13930), Chalcone and stilbene synthase family protein: PMID 18055587

Repressed targets (1):
- NRT1.1 (AT1G12110), nitrate transporter 1.1: PMID 19540016
